Clarithromycin
Homo sapiens, Comparative Toxicogenomics Database, MeSH D017291

Clarithromycin results in decreased activity of protein:
- ABCB11 (PMID 24014644)
- CYP3A4 (PMID 16416302)
- KCNH2 (PMID 24052561)

Clarithromycin results in increased expression of mRNA:
- ASAH1, INHBE (PMID 15342952)
- FOS (PMID 32454074)

Clarithromycin results in decreased expression of protein:
- MT-CO2 (PMID 31915244)
- IL4 (PMID 16006447)
- ITGB4 (PMID 14687228)

Clarithromycin results in decreased expression of mRNA:
- LSS, PHYH (PMID 15342952)
- CYP3A4 (PMID 16837568)

Clarithromycin results in increased expression of protein:
- CXCL8 (PMID 11390425)
- FOS (PMID 32454074)

Interactions in context:
- Clarithromycin inhibits the reaction [ABCB11 protein results in increased transport of Taurocholic Acid] (PMID 24014644)
- [Clarithromycin co-treated with Simvastatin] results in increased expression of CKM protein (PMID 19252767)
- [Ofloxacin co-treated with Clarithromycin] inhibits the reaction [CYP1A2 protein results in increased metabolism of Theophylline] (PMID 11408986)
- Clarithromycin inhibits the reaction [CYP3A4 protein results in increased hydroxylation of Testosterone] (PMID 16416302)
- Clarithromycin inhibits the reaction [CYP3A4 protein results in increased metabolism of Disopyramide] (PMID 10234723)
- [Ofloxacin co-treated with Clarithromycin] inhibits the reaction [CYP3A4 protein results in increased metabolism of Theophylline] (PMID 11408986)
- [IFNG protein co-treated with IL1A protein co-treated with TNF protein co-treated with lipopolysaccharide, Escherichia coli O111 B4] results in increased susceptibility to Clarithromycin (PMID 19362101)
- [IL6 protein co-treated with IL1A protein co-treated with TNF protein co-treated with lipopolysaccharide, Escherichia coli O111 B4] results in increased susceptibility to Clarithromycin (PMID 19362101)
- [KCNE2 protein mutant form binds to KCNH2 protein] which results in increased susceptibility to Clarithromycin (PMID 10219239)
- MTIF2 protein results in decreased susceptibility to Clarithromycin (PMID 31915244)
- Clarithromycin inhibits the reaction [SLCO1B1 protein results in increased uptake of Sulfobromophthalein] (PMID 21430235)
- Clarithromycin inhibits the reaction [SLCO1B3 protein results in increased uptake of Sulfobromophthalein] (PMID 21430235)

Effects on cell and tissue processes:
- Clarithromycin results in decreased androgen metabolic process, in Microsomes, Liver (PMID 26599973)
- [Clarithromycin results in decreased androgen metabolic process] which results in decreased metabolism of Testosterone, in Microsomes, Liver (PMID 26599973)
- Clarithromycin results in decreased cellular metabolic process, in Liver, Cell Line (PMID 32454074)
- Clarithromycin results in decreased oxidative phosphorylation, in K562 Cells, Mitochondria (PMID 31915244)
- [Clarithromycin results in decreased oxidative phosphorylation] which results in decreased metabolism of Oxygen, in K562 Cells, Mitochondria (PMID 31915244)
- Clarithromycin results in decreased xenobiotic metabolic process, in Tissues (PMID 23748747)
- [Clarithromycin results in decreased xenobiotic metabolic process] which results in increased abundance of ambrisentan, in Tissues (PMID 23748747)
